Pathway: GMP biosynthesis
Organism: Burkholderia multivorans (strain ATCC 17616 / 249)

Class: Purine metabolism

Sub-pathway: GMP from XMP (L-Gln route)
Step 1 of 1: GMP synthase [glutamine-hydrolyzing], gene guaA (Bmul_1287), UniProt A9AIP4, EC 6.3.5.2
  XMP + L-glutamine + ATP + H2O = GMP + L-glutamate + AMP + diphosphate + 2 H(+) [RHEA:11680]
  Function: Catalyzes the synthesis of GMP from XMP.
  Evidence for the pathway: by sequence model
